Linking Oxidative Stress and DNA Damage to Changes in the Expression of Extracellular Matrix Components
Linking Oxidative Stress and DNA Damage to Changes in the Expression of Extracellular Matrix Components. Susana G. Martins, et al. Front Genet. 2021;12:673002. PMC8358603, F3

Oxidative stress and DNA damage links to ECM remodeling. (A) Oxidative stress and DNA damage may trigger ECM remodeling by different mechanisms. One possible mechanism is associated with ROS-mediated release of TGFβ from the large latent complex, allowing it to bind to the TGFβ receptor (1). This promotes the activation of the SMAD transcriptional complex, known to promote transcription of ECM genes. Another possible mechanism involves the activation of the NF-κβ transcription factor (2). This may occur in the presence of oxidative stress leading to NF-κβ mediated transcription of TNFα, which in turn further promotes NF-κβ activation and transcriptional regulation of ECM genes. NF-κβ can also be activated by DNA damage and control the transcription of ECM target genes. The oxidative stress sensor nuclear factor erythroid 2-related factor 2 (NRF2; 3), may also have a crucial role in the transcriptional regulation of ECM genes. The transcription factors p53 and p73, which regulate ECM gene expression, are both known targets of oxidative stress and DNA damage (4). (B) ECM stability is important to prevent the generation of oxidative stress and DNA damage. The integrin-focal adhesion kinase (FAK) pathway promotes mitochondrial function, via phosphorylation of STAT3, which is implicated in the reduction of ROS and maintenance of mitochondrial membrane potential (1). Maintaining ECM integrity and cell adhesion contributes to sustain nutrient uptake and phosphatidyl-inositol-3-kinase (PI3K)/AKT signaling, together reinforcing metabolic regulation, and preventing accumulation of ROS (2). Biomechanical properties of the ECM are also critical to maintain cell structure (3). An appropriate ECM stiffness maintains mitochondrial dynamics, possibly preventing ROS production, and nuclear structure, supporting genomic integrity and avoiding DNA damage. Dashed lines represent pathways that may involve one or more intermediate players.
